Organism: Streptococcus pneumoniae (strain 70585)

Member: Formate--tetrahydrofolate ligase, gene fhs (SP70585_1275), UniProt C1C7J4, EC 6.3.4.3
  (6S)-5,6,7,8-tetrahydrofolate + formate + ATP = (6R)-10-formyltetrahydrofolate + ADP + phosphate [RHEA:20221]
  Evidence for the pathway: by sequence model
Member: Serine hydroxymethyltransferase, gene glyA (SP70585_1063), UniProt C1C6Z9, EC 2.1.2.1
  (6R)-5,10-methylene-5,6,7,8-tetrahydrofolate + glycine + H2O = (6S)-5,6,7,8-tetrahydrofolate + L-serine [RHEA:15481]
  Cofactors: pyridoxal 5'-phosphate
  Location: Cytoplasm
  Evidence for the pathway: by sequence model

Pathway: tetrahydrofolate interconversion (one-carbon metabolism) in Streptococcus pneumoniae (strain 70585).
